MNXR161087: Phospholipid: diacylglycerol acyltransferase (20:5(5Z,8Z,11Z,14Z,17Z)/20:5(5Z,8Z,11Z,14Z,17Z)/20:4(5Z,8Z,11Z,14Z))

Reaction: 1,2-Diacyl-sn-glycerol(20:5(5Z,8Z,11Z,14Z,17Z)/20:5(5Z,8Z,11Z,14Z,17Z)) (MNXM1091561) + Phosphatidylcholine(18:0/20:4(5Z,8Z,11Z,14Z)) (MNXM1093758) = 1-18:0-2-lysophosphatidylcholine (MNXM1091651) + Triacylglycerol (20:5(5Z,8Z,11Z,14Z,17Z)/20:5(5Z,8Z,11Z,14Z,17Z)/20:4(5Z,8Z,11Z,14Z)) (MNXM1094231)
Not balanced or not checked.
Compounds:
- 1,2-Diacyl-sn-glycerol(20:5(5Z,8Z,11Z,14Z,17Z)/20:5(5Z,8Z,11Z,14Z,17Z)) (MNXM1091561; biggM:12dgr205n3)
- Phosphatidylcholine(18:0/20:4(5Z,8Z,11Z,14Z)) (MNXM1093758; biggM:pc180204n6)
- 1-18:0-2-lysophosphatidylcholine (MNXM1091651; biggM:1agpc180)
- Triacylglycerol (20:5(5Z,8Z,11Z,14Z,17Z)/20:5(5Z,8Z,11Z,14Z,17Z)/20:4(5Z,8Z,11Z,14Z)) (MNXM1094231; biggM:tag205n3205n3204n6)

The same reaction in each source database:
- BiGG PLDAGAT_EPA_EPA_ARA_PC_4_c (Phospholipid: diacylglycerol acyltransferase (20:5(5Z,8Z,11Z,14Z,17Z)/20:5(5Z,8Z,11Z,14Z,17Z)/20:4(5Z,8Z,11Z,14Z))): 1-18:0-2-lysophosphatidylcholine + Triacylglycerol (20:5(5Z,8Z,11Z,14Z,17Z)/20:5(5Z,8Z,11Z,14Z,17Z)/20:4(5Z,8Z,11Z,14Z)) = 1,2-Diacyl-sn-glycerol(20:5(5Z,8Z,11Z,14Z,17Z)/20:5(5Z,8Z,11Z,14Z,17Z)) + Phosphatidylcholine(18:0/20:4(5Z,8Z,11Z,14Z))
